Organism: Escherichia coli K-12
EC: 2.3.1.-

Function
Involved in transferase activity, transferring acyl groups. Acylates the intermediate (KDO)2-lipid IVA to form (KDO)2-(lauroyl)-lipid IVA. Has 10 fold selectivity for lauroyl- ACP over myristoyl-ACP.

Reactions catalysed
a-Kdo-(2->4)-a-Kdo-(2->6)-lipid IVA + dodecanoyl-[acp]  => (KDO)2-(lauroyl)-lipid IVA + a holo-[acyl-carrier protein]

Enzyme or complex:  lauroyl acyltransferase (Lipid A biosynthesis lauroyl acyltransferase, htrB, UniProt P0ACV0)